a 1,2-diacyl-3-O-(beta-D-galactosyl)-sn-glycerol + a 1,2-diacylglycerol = an acyl-3-O-(beta-D-galactosyl)-sn-glycerol + a triacylglycerol
Rhea reaction RHEA:68116

Left side:
- a 1,2-diacyl-3-O-(beta-D-galactosyl)-sn-glycerol [1,2-diacyl-3-β-D-galactosyl-sn-glycerol]: CHEBI:17615; formula C11H16O10R2, charge 0; SMILES [1*]C(=O)OC[C@H](CO[C@@H]1O[C@H](CO)[C@H](O)[C@H](O)[C@H]1O)OC([2*])=O
- a 1,2-diacylglycerol [1,2-diglyceride]: CHEBI:49172; formula C5H6O5R2, charge 0; SMILES [1*]C(=O)OCC(CO)OC([2*])=O
Right side:
- an acyl-3-O-(beta-D-galactosyl)-sn-glycerol [monoacyl-3-O-(β-D-galactosyl)-sn-glycerol]: CHEBI:141434; formula C10H17O9R, charge 0; SMILES [1*]OC[C@H](CO[C@@H]1O[C@H](CO)[C@H](O)[C@H](O)[C@H]1O)O[2*]
- a triacylglycerol [triglyceride]: CHEBI:17855; formula C6H5O6R3, charge 0; SMILES [1*]C(=O)OCC(COC([3*])=O)OC([2*])=O
Reaction SMILES (left to right): [1*]C(=O)OC[C@H](CO[C@@H]1O[C@H](CO)[C@H](O)[C@H](O)[C@H]1O)OC([2*])=O.[1*]C(=O)OCC(CO)OC([2*])=O>>[1*]OC[C@H](CO[C@@H]1O[C@H](CO)[C@H](O)[C@H](O)[C@H]1O)O[2*].[1*]C(=O)OCC(COC([3*])=O)OC([2*])=O
Status: approved, chemically balanced.
General form of 2 reaction(s):
- a 1,2-diacyl-3-O-(beta-D-galactosyl)-sn-glycerol + a 1,2-diacylglycerol = a 2-acyl-3-O-(beta-D-galactosyl)-sn-glycerol + a triacylglycerol (RHEA:77959)
- a 1,2-diacyl-3-O-(beta-D-galactosyl)-sn-glycerol + a 1,2-diacylglycerol = a 1-acyl-3-O-(beta-D-galactosyl)-sn-glycerol + a triacylglycerol (RHEA:77999)

Enzymes curated in Swiss-Prot (2 proteins, 1 organisms):
- Arabidopsis thaliana (Mouse-ear cress): PES2, Phytyl ester synthase 2, chloroplastic (Q9LW26; physiological direction left-to-right; experimental; PMID:22623494); PES1, Phytyl ester synthase 1, chloroplastic (Q9ZVN2; physiological direction left-to-right; experimental; PMID:22623494)

Literature: PMID:22623494
